# fingolimod-phosphate
Type: synthetic organic

Targets:
1. S1P1 receptor [S1PR1] (agonist; pEC50 8.1-9.5; human; PMID 11967257, 14747617)
2. S1P1 receptor [S1PR1] (agonist; pEC50 9.5; human; PMID 14747617)
3. S1P1 receptor [S1PR1] (agonist; pIC50 9.5; human; PMID 14747617)
4. S1P1 receptor [S1pr1] (agonist; pEC50 8.2-9.5; mouse; PMID 17898319, 11967257)
5. S1P2 receptor [S1PR2] (agonist; pEC50 7.5; human; Measured using an impedance-based assay system; PMID 25762025)
6. S1P3 receptor [S1PR3] (agonist; pIC50 8.3; human; PMID 11967257, 14747617)
7. S1P3 receptor [S1PR3] (agonist; pEC50 7.8-9.4; human; PMID 11967257, 14747617)
8. S1P4 receptor [S1PR4] (agonist; pEC50 6.6-9.2; human; PMID 17114004, 11967257, 14732717, 14747617, 25347187)
9. S1P4 receptor [S1pr4] (agonist; pEC50 7.2; mouse; PMID 17898319, 11967257)
10. S1P5 receptor [S1PR5] (agonist; pEC50 8.2-9.5; human; PMID 17114004, 11967257, 14747617)
11. S1P5 receptor [S1PR5] (agonist; pIC50 9.2; human; PMID 14747617)